Proposed model for IFNGamma-induced apoptosis of HNSCC cells
Interferon gamma-induced apoptosis of head and neck squamous cell carcinoma is connected to indoleamine-2,3-dioxygenase via mitochondrial and ER stress-associated pathways. Siraj M. El Jamal, et al. Cell Div. 2016;11:11. PMC4969639, F7

Proposed model for IFNγ-induced apoptosis of HNSCC cells. The activation of IFNγ receptor of HNSCC cells with IFNγ results in the activation of JAK-STAT pathway that subsequently enhances the DNA binding activity of the transcription factor interferon regulatory factor-1 (IRF-1) that is essential for the induction IDO expression. The increased level of IDO results in the suppression of the anti-oxidant protein heme oxygenase-1 (HO-1) that, in turn, leads to the accumulation of reactive oxygen species (ROS). The increased accumulation of ROS mediates oxidative stress-associated pathways such as apoptosis signal-regulating kinase 1(ASK1)/c-Jun-N-terminal kinase (JNK)-AP-1/p53, IKK-NF-κB, and p38-ATF-2. The formation of a transcriptional complex from the transcription factors NF-κB, AP-1 and p53 results in the transcriptional activation of the promoter of Noxa protein. The localization of Noxa protein to mitochondria results in the loss of mitochondrial membrane potential (Δψm) that is characterized by the release of cytochrome c (Cyt.C) into the cytoplasm where it initiates apoptosis by formation of apoptosome complex leading to the cleavage of caspase-9, caspase-3 and PARP. Whereas the localization of Noxa to endoplasmic reticulum (ER) results in ER-stress that is associated with the activation of the protein kinase RNA-like endoplasmic reticulum kinase (PERK) and inositol-requiring-1α (IRE1α) pathways as well as cleavage of caspase-4 that, in turn, mediates the cleavage of caspase-3

Candidate Homo sapiens genes, from OCR of the figure and alias matching: IFNG, JAK2, JAK1, CASP4, ATF2, CASP9, CASP3
